Scgb3a2 (MGI:MGI:2153470)
Organism: Mus musculus
Type: Gene Ontology causal activity model

Annotated activities:
- Scgb3a2 has no recorded biological process [no data found: GO_REF:0000015]
- Scgb3a2 has protein binding; input Scgb3a2 [physical interaction: PMID 11682631]
Other statements:
- Scgb3a2 (located in extracellular region) [direct assay: PMID 11682631]